Transcriptome analysis of Populus × canadensis ‘Zhongliao1’ in response to low temperature stress
Transcriptome analysis of Populus × canadensis ‘Zhongliao1’ in response to low temperature stress. Chengchao Yang, et al. BMC Genomics. 2023;24:77. PMC9936654, F10

Gene repair pathway in eukaryotes

Automatic matches of the figure's words to Homo sapiens gene names (unchecked): RBX1, XPC, CETN2, CDK7, CCNH, XPA, ERCC1, PCNA, LIG1
